Reaction: Multidrug (MNXM570939) [side 1] = Multidrug (MNXM570939) [side 2]
Mass and charge balanced. Transport between compartments.
Compounds:
- Multidrug (MNXM570939; seedM:cpd29406)

The same reaction in each source database:
- ModelSEED: Multidrug [outside] = Multidrug [inside]

Names: TRANS-RXNAVI-26328.ce

Source identifiers: ModelSEED rxn29251
MetaNetX MNXR178675
